RHEA:57452: L-glutaminyl-[protein] + S-adenosyl-L-methionine = N(5)-methyl-L-glutaminyl-[protein] + S-adenosyl-L-homocysteine + H(+)

Left side:
- L-glutaminyl-[protein]: GENERIC:10207; reactive part L-glutamine residue (CHEBI:30011)
- S-adenosyl-L-methionine [S-adenosyl-L-methionine zwitterion]: CHEBI:59789; formula C15H23N6O5S, charge 1; SMILES C[S+](CC[C@H]([NH3+])C(=O)[O-])C[C@H]1O[C@@H](n2cnc3c(N)ncnc32)[C@H](O)[C@@H]1O
Right side:
- N(5)-methyl-L-glutaminyl-[protein]: GENERIC:14895; reactive part N(5)-methyl-L-glutamine residue (CHEBI:61891)
- S-adenosyl-L-homocysteine [S-adenosyl-L-homocysteine zwitterion]: CHEBI:57856; formula C14H20N6O5S, charge 0; SMILES Nc1ncnc2c1ncn2[C@@H]1O[C@H](CSCC[C@H]([NH3+])C(=O)[O-])[C@@H](O)[C@H]1O
- H(+) [hydron]: CHEBI:15378; formula H, charge 1; SMILES [H+]
Reaction SMILES (left to right): *N[C@@H](CCC(N)=O)C(*)=O.C[S+](CC[C@H]([NH3+])C(=O)[O-])C[C@H]1O[C@@H](N2C=NC3=C2N=CN=C3N)[C@H](O)[C@@H]1O>>*N[C@@H](CCC(=O)NC)C(*)=O.NC1=NC=NC2=C1N=CN2[C@@H]1O[C@H](CSCC[C@H]([NH3+])C(=O)[O-])[C@@H](O)[C@H]1O.[H+]
Status: approved, chemically balanced.
Gene Ontology function: GO:0036009 protein-glutamine N-methyltransferase activity
Cross-references: KEGG R10806
General form of 3 reaction(s):
- L-glutaminyl-[peptide chain release factor] + S-adenosyl-L-methionine = N(5)-methyl-L-glutaminyl-[peptide chain release factor] + S-adenosyl-L-homocysteine + H(+) (RHEA:42896)
- L-glutaminyl-[ribosomal protein uL3] + S-adenosyl-L-methionine = N(5)-methyl-L-glutaminyl-[ribosomal protein uL3] + S-adenosyl-L-homocysteine + H(+) (RHEA:45020)
- L-glutaminyl-[histone H2A] + S-adenosyl-L-methionine = N(5)-methyl-L-glutaminyl-[histone H2A] + S-adenosyl-L-homocysteine + H(+) (RHEA:50904)

Enzymes curated in Swiss-Prot (2 proteins, 2 organisms):
- Homo sapiens (Human): HEMK2, Methyltransferase HEMK2 (Q9Y5N5; physiological direction left-to-right; experimental; PMID:18539146, PMID:31061526, PMID:31636962, PMID:31632689)
- Mus musculus (Mouse): Hemk2, Methyltransferase HEMK2 (Q6SKR2; experimental; PMID:20606008, PMID:26797129)

Literature: PMID:26797129
